Organism: Homo sapiens
Category: Metabolic

Summary
Gadoversetamide is a drug that is not metabolized by the human body as determined by current research and biotransformer analysis. Gadoversetamide passes through the liver and is then excreted from the body mainly through the kidney.

Proteins
Solute carrier organic anion transporter family member 1B1 (SLCO1B1, Q9Y6L6)

Compounds and other labels in the diagram
Gadoversetamide; Liver; Risedronate

References
PMID 29126136, PMID 10358072, PMID 10601278, PMID 10644574

Pathway: Risedronate Drug Metabolism Pathway (SMP0145445, PW147114)